Pathway figure: Summary schematic of early risperidone exposure impairs cognitive function
Paper: Early risperidone exposure impairs cognitive function by perturbation of the gut microbiome and bile acids/tyrosine-PTP1B axis. Huaiyu Ye, et al. Microbiome. 2026;14(NA). PMC13049745, F6

Caption: Summary schematic of early risperidone exposure impairs cognitive function. Early risperidone exposure disrupts the gut microbiota (1), leading to alteration of bile acid metabolism and tyrosine metabolism (2), thereby attributable to the reduction of bile acid metabolite TUDCA and elevation of tyrosine metabolite p-cresol in brain, to trigger the ER stress-PTP1B signaling pathway and decrease the synaptic-related proteins (3) and thereafter synapse impairment (4) and cognitive impairment (5). Therefore, early risperidone exposure leads to an adverse impact on brain function by modulating the gut microbiome and bile acids/tyrosine-PTP1B axis. By Figdraw
